# NPY6R
Organism: Homo sapiens
Identifier: Q99463
Protein name: Putative neuropeptide Y receptor type 6

Regulation collected from pathway and interaction resources:
Signalling regulators without a cited paper, each acts on NPY6R: NPY, PPY, PYY [CellChatDB]

Intercellular roles and location: cell surface, extracellular, plasma membrane transmembrane, receptor, transmembrane